Serpinb6a (MGI:MGI:103123)
Organism: Mus musculus
Type: Gene Ontology causal activity model

Annotated activities:
- Serpinb6a has protein binding; input F2 [physical interaction: PMID 7608171]